ModelSEED biochemistry: compounds

Triglochinin (cpd05257): formula C14H15NO10, charge -2, mass 357.0; SMILES N#C/C(O[C@@H]1O[C@H](CO)[C@@H](O)[C@H](O)[C@H]1O)=C(\C=C/C(=O)[O-])CC(=O)[O-]; InChIKey LABCALMTQNDOAI-PKNBYVPASA-L; synonyms (E,Z)-4-(cyano(beta-D-glucopyranosyloxy)methylene)-2-hexenedioate; (Z,4E)-4-[cyano-[3,4,5-trihydroxy-6-(hydroxymethyl)oxan-2-yl]oxymethylidene]hex-2-enedioic acid; 2-Hexenedioic acid,4-(cyano(beta-D-glucopyranosyloxy)methylene)-, (E,Z); 2-Hexenedioic acid,4-(cyano(beta-D-glucopyranosyloxy)methylene)-, (E,Z)-; KEGG C08342; MetaCyc CPD-14589
Volkenin (cpd05258): formula C12H17NO7, charge 0, mass 287.0; SMILES N#C[C@]1(O[C@@H]2O[C@H](CO)[C@@H](O)[C@H](O)[C@H]2O)C=C[C@H](O)C1; InChIKey JRCWYCAEAZEYNW-WTMYBKBASA-N; KEGG C08344
Zierin (cpd05259): formula C14H17NO7, charge 0, mass 311.0; SMILES N#C[C@@H](O[C@@H]1O[C@H](CO)[C@@H](O)[C@H](O)[C@H]1O)c1cccc(O)c1; InChIKey KCVXNPDAHDGXFD-YOVYLDAJSA-N; synonyms Benzeneacetonitrile, alpha-(beta-D-glucopyranosyloxy)-3-hydroxy-, (S); KEGG C08345
beta-D-Apiose (cpd05260): formula C5H10O5, charge 0, mass 150.0; SMILES OC[C@@]1(O)CO[C@@H](O)[C@@H]1O; InChIKey ASNHGEVAWNWCRQ-VPENINKCSA-N; synonyms (2R,3R,4R)-4-(hydroxymethyl)tetrahydrofuran-2,3,4-triol; 3-C-(hydroxymethyl)-beta-D-glycero-tetrofuranose; 3-C-hydroxymethyltetrose; KEGG C08346; MetaCyc CPD-13046
2-Deoxy-alpha-D-ribopyranose (cpd05261): formula C5H10O4, charge 0, mass 134.0; SMILES O[C@@H]1C[C@H](O)[C@H](O)CO1; InChIKey ZVQAVWAHRUNNPG-LMVFSUKVSA-N; synonyms 2-deoxy-a-D-erythro-pentopyranose; thyminose; KEGG C08347; MetaCyc CPD-22232
Hamamelose (cpd05265): formula C6H12O6, charge 0, mass 180.0; SMILES OC[C@]1(O)[C@H](O)OC[C@@H](O)[C@H]1O; InChIKey LPZIZDWZKIXVRZ-KVTDHHQDSA-N; synonyms beta-D-Hamamelopyranose; beta-D-Hamamelose; KEGG C08351
alpha-L-Sorbopyranose (cpd05270): formula C6H12O6, charge 0, mass 180.0; SMILES OC[C@@]1(O)OC[C@H](O)[C@@H](O)[C@@H]1O; InChIKey LKDRXBCSQODPBY-BGPJRJDNSA-N; KEGG C08356; MetaCyc CPD-15986; reaction: H+ [inside] + alpha-L-Sorbopyranose [outside] + PTSH-PHOSPHORYLATED [inside] <=> Protein-Histidines [inside] + alpha-L-sorbopyranose 1-phosphate [inside] (rxn48323)
Estradiol-17beta 3-sulfate (cpd05271): formula C18H23O5S, charge -1, mass 351.0; SMILES C[C@]12CC[C@@H]3c4ccc(OS(=O)(=O)[O-])cc4CC[C@H]3[C@@H]1CC[C@@H]2O; InChIKey QZIGLSSUDXBTLJ-ZBRFXRBCSA-M; synonyms (17beta)-17-hydroxyestra-1(10),2,4-trien-3-yl sulfate; 17beta-estradiol 3-sulfate; 17beta-hydroxyestra-1(10),2,4-trien-3-yl sulfate; KEGG C08357; ChEBI 136582; reaction: 3-phosphoadenylylsulfate + Estradiol <=> Adenosine 3-5-bisphosphate + H+ + Estradiol-17beta 3-sulfate (rxn00385)
2-Methoxyestrone 3-sulfate (cpd05272): formula C19H23O6S, charge -1, mass 379.0; SMILES COc1cc2c(cc1OS(=O)(=O)[O-])CC[C@H]1[C@H]3CCC(=O)[C@@]3(C)CC[C@@H]21; InChIKey SCVLBAOQZXPGMZ-XXZHDZSNSA-M; KEGG C08358; reaction: 3-phosphoadenylylsulfate + 2-Methoxyestrone <=> Adenosine 3-5-bisphosphate + H+ + 2-Methoxyestrone 3-sulfate (rxn00386)
2-Methoxyestradiol-17beta 3-sulfate (cpd05273): formula C19H25O6S, charge -1, mass 381.0; SMILES COc1cc2c(cc1OS(=O)(=O)[O-])CC[C@@H]1[C@@H]2CC[C@]2(C)[C@@H](O)CC[C@@H]12; InChIKey HKVMUVAMCRTTDB-SSTWWWIQSA-M; KEGG C08359; reaction: 3-phosphoadenylylsulfate + 2-Methoxyestradiol-17beta <=> Adenosine 3-5-bisphosphate + H+ + 2-Methoxyestradiol-17beta 3-sulfate (rxn00387)
Sterculic acid (cpd05278): formula C19H33O2, charge -1, mass 293.0; SMILES CCCCCCCCC1=C(CCCCCCCC(=O)[O-])C1; InChIKey PQRKPYLNZGDCFH-UHFFFAOYSA-M; synonyms 2-octyl-1-cyclopropene-1-octanoate; 2-octyl-1-cyclopropene-1-octanoic acid; sterculate; KEGG C08366; MetaCyc STERCULATE; reaction: dihydrosterculate => 2 H+ + Sterculic acid (rxn24290)
Vaccenic acid (cpd05279): formula C18H33O2, charge -1, mass 281.0; SMILES CCCCCC/C=C/CCCCCCCCCC(=O)[O-]; InChIKey UWHZIFQPPBDJPM-BQYQJAHWSA-M; synonyms (11E)-Octadecenoic acid; (E)-11-octadecenoic acid; (E)-octadec-11-enoate; trans-11-octadecenoic acid; trans-octadec-11-enoic acid; trans-vaccenate; trans-vaccenic acid; trans-11-Octadecenoic acid; KEGG C08367; MetaCyc CPD-17257; BiGG vacc
Diallyl disulfide (cpd05281): formula C6H10S2, charge 0, mass 146.0; SMILES C=CCSSCC=C; InChIKey PFRGXCVKLLPLIP-UHFFFAOYSA-N; KEGG C08369
Allyl sulfide (cpd05282): formula C6H10S, charge 0, mass 114.0; SMILES C=CCSCC=C; InChIKey UBJVUCKUDDKUJF-UHFFFAOYSA-N; synonyms Diallyl sulfide; KEGG C08370
Methyl disulfide (cpd05283): formula C2H6S2, charge 0, mass 94.0; SMILES CSSC; InChIKey WQOXQRCZOLPYPM-UHFFFAOYSA-N; synonyms (methyldisulfanyl)methane; 2,3-dithiabutane; Dimethyl disulfide; dimethyl disulfide; dimethyl disulphide; dimethyldisulfide; KEGG C08371; MetaCyc CPD-19232; ChEBI 4608; reaction: NAD + 2 MTTL <=> NADH + H+ + Methyl disulfide (rxn54601)
Dimethyl trisulfide (cpd05284): formula C2H6S3, charge 0, mass 126.0; SMILES CSSSC; InChIKey YWHLKYXPLRWGSE-UHFFFAOYSA-N; synonyms DMTS; KEGG C08372
n-Propyl disulfide (cpd05285): formula C6H14S2, charge 0, mass 150.0; SMILES CCCSSCCC; InChIKey ALVPFGSHPUPROW-UHFFFAOYSA-N; synonyms Dipropyl disulfide; KEGG C08373
Dodecane (cpd05286): formula C12H26, charge 0, mass 170.0; SMILES CCCCCCCCCCCC; InChIKey SNRUBQQJIBEYMU-UHFFFAOYSA-N; synonyms n-Dodecane; n-dodecane; KEGG C08374; MetaCyc CPD-9290
(Z,Z,Z)-3,6,9-Dodecatrien-1-ol (cpd05287): formula C12H20O, charge 0, mass 180.0; SMILES CC/C=C\C/C=C\C/C=C\CCO; InChIKey OFAUAWIRDOCHFP-PDBXOOCHSA-N; synonyms (3Z,6Z,9Z)-3,6,9-Dodecatrien-1-ol; KEGG C08375
Hentriacontane-14,16-dione (cpd05289): formula C31H60O2, charge 0, mass 464.0; SMILES CCCCCCCCCCCCCCCC(=O)CC(=O)CCCCCCCCCCCCC; InChIKey LZBJUTTUMRSJBP-UHFFFAOYSA-N; synonyms 14,16-Hentriacontanedione; KEGG C08377
1-Hentriacontanol (cpd05290): formula C31H64O, charge 0, mass 452.0; SMILES CCCCCCCCCCCCCCCCCCCCCCCCCCCCCCCO; InChIKey ROOBHHSRWJOKSH-UHFFFAOYSA-N; synonyms Hentriacontan-1-ol; KEGG C08378
16-Hentriacontanone (cpd05291): formula C31H62O, charge 0, mass 450.0; SMILES CCCCCCCCCCCCCCCC(=O)CCCCCCCCCCCCCCC; InChIKey UNRFDARCMOHDBJ-UHFFFAOYSA-N; synonyms Hentriacontan-16-one; KEGG C08379
2-Heptanone (cpd05292): formula C7H14O, charge 0, mass 114.0; SMILES CCCCCC(C)=O; InChIKey CATSNJVOTSVZJV-UHFFFAOYSA-N; synonyms Heptan-2-one; Methyl n-amyl ketone; butylacetone; heptan-2-one; methyl pentyl ketone; n-amyl methyl ketone; n-pentyl methyl ketone; KEGG C08380; ChEBI 5672; reaction: NADPH + O2 + H+ + 2-Heptanone => H2O + NADP + pentyl acetate (rxn53771)
Lenthionine (cpd05294): formula C2H4S5, charge 0, mass 188.0; SMILES C1SSCSSS1; InChIKey DZKOKXZNCDGVRY-UHFFFAOYSA-N; synonyms 1,2,3,5,6-Pentathiepane; KEGG C08382
Allyl methyl disulfide (cpd05295): formula C4H8S2, charge 0, mass 120.0; SMILES C=CCSSC; InChIKey XNZOTQPMYMCTBZ-UHFFFAOYSA-N; synonyms Methyl allyl disulfide; KEGG C08383
Ginnol (cpd05297): formula C29H60O, charge 0, mass 424.0; SMILES CCCCCCCCCCCCCCCCCCC[C@@H](O)CCCCCCCCC; InChIKey CPGCVOVWHCWVTP-LJAQVGFWSA-N; synonyms (10S)-Nonacosan-10-ol; 10-Nonacosanol, (+-)-; Nonacosan-10-ol; KEGG C08385
Ginnone (cpd05298): formula C29H58O, charge 0, mass 422.0; SMILES CCCCCCCCCCCCCCCCCCCC(=O)CCCCCCCCC; InChIKey ZPVRGRJHOPAZOE-UHFFFAOYSA-N; synonyms Nonacosan-10-one; KEGG C08386
Propanethiol (cpd05302): formula C3H8S, charge 0, mass 76.0; SMILES CCCS; InChIKey SUVIGLJNEAMWEG-UHFFFAOYSA-N; synonyms Propane-1-thiol; Propyl mercaptan; propane-1-thiol; propyl thiol; KEGG C08390; MetaCyc CPD-21129
2-Propanethiol (cpd05303): formula C3H8S, charge 0, mass 76.0; SMILES CC(C)S; InChIKey KJRCEJOSASVSRA-UHFFFAOYSA-N; synonyms Isopropyl mercaptan; Propane-2-thiol; KEGG C08391
Tritriacontane-16,18-dione (cpd05306): formula C33H64O2, charge 0, mass 492.0; SMILES CCCCCCCCCCCCCCCC(=O)CC(=O)CCCCCCCCCCCCCCC; InChIKey BYKYTXUAKJDVPV-UHFFFAOYSA-N; synonyms N-Tritriacontane-16,18-dione; KEGG C08394
Aethusin (cpd05307): formula C13H14, charge 0, mass 170.0; SMILES C/C=C/C#CC#C/C=C/C=C/CC; InChIKey OUUDSRYJNWAHPD-FIXGFOPZSA-N; synonyms 2,8,10-Tridecatriene-4,6-diyne; KEGG C08395
Anacyclin (cpd05308): formula C18H25NO, charge 0, mass 271.0; SMILES CCCC#CC#CCC/C=C/C=C/C(=O)NCC(C)C; InChIKey CAZNLADLZFVEBY-SQIWNDBBSA-N; synonyms (2E,4E)-N-(2-Methylpropyl)-2,4-tetradecadiene-8,10-diynamide; KEGG C08396
5-(3-Buten-1-ynyl)-2,2'-bithienyl (cpd05309): formula C12H8S2, charge 0, mass 216.0; SMILES C=CC#Cc1ccc(-c2cccs2)s1; InChIKey GWAIEOFEEWQORO-UHFFFAOYSA-N; synonyms 5-(3-Buten-1-ynyl)-2,2'-bithiophene; KEGG C08397
Capillin (cpd05310): formula C12H8O, charge 0, mass 168.0; SMILES CC#CC#CC(=O)c1ccccc1; InChIKey RAZOKRUZEQERLH-UHFFFAOYSA-N; KEGG C08398
Carlina oxide (cpd05311): formula C13H10O, charge 0, mass 182.0; SMILES C(#Cc1ccco1)Cc1ccccc1; InChIKey ICRHFCVRNWSKQH-UHFFFAOYSA-N; KEGG C08399
Cicutoxin (cpd05314): formula C17H22O2, charge 0, mass 258.0; SMILES CCC[C@@H](O)/C=C/C=C/C=C/C#CC#CCCCO; InChIKey FQVNSJQTSOVRKZ-JNRDBWBESA-N; KEGG C08402
Glucocapparin (cpd05316): formula C8H14NO9S2, charge -1, mass 332.0; SMILES CC(=NOS(=O)(=O)[O-])S[C@@H]1O[C@H](CO)[C@@H](O)[C@H](O)[C@H]1O; InChIKey UBTOEGCOMHAXGV-CBQIKETKSA-M; synonyms Methyl glucosinolate; KEGG C08404
Glucocheirolin (cpd05317): formula C11H20NO11S3, charge -1, mass 438.0; SMILES CS(=O)(=O)CCCC(=NOS(=O)(=O)[O-])S[C@@H]1O[C@H](CO)[C@@H](O)[C@H](O)[C@H]1O; InChIKey OFKKQTQFWWIRBD-ZHVGPZTNSA-M; synonyms 3-Methylsufonylpropyl glucosinolate; KEGG C08405
Glucocleomin (cpd05318): formula C12H22NO10S2, charge -1, mass 404.0; SMILES CCC(C)(O)CC(=NOS(=O)(=O)[O-])S[C@@H]1O[C@H](CO)[C@@H](O)[C@H](O)[C@H]1O; InChIKey JEOJIKMFKHSAJU-AAEQCHEDSA-M; synonyms 2-Hydroxy-2-methylbutyl glucosinolate; KEGG C08406
Glucocochlearin (cpd05319): formula C11H20NO9S2, charge -1, mass 374.0; SMILES CC[C@H](C)C(=NOS(=O)(=O)[O-])S[C@@H]1O[C@H](CO)[C@@H](O)[C@H](O)[C@H]1O; InChIKey TUSWQPFNQXCPGB-WKWISIMFSA-M; synonyms 1-Methylpropyl glucosinolate; KEGG C08407
Glucoconringiin (cpd05320): formula C11H20NO10S2, charge -1, mass 390.0; SMILES CC(C)(O)CC(=NOS(=O)(=O)[O-])S[C@@H]1O[C@H](CO)[C@@H](O)[C@H](O)[C@H]1O; InChIKey DYAQCRHEYVANDL-HOQQJHGQSA-M; synonyms 2-Hydroxy-2-methylpropyl glucosinolate; KEGG C08408
Glucoerysolin (cpd05322): formula C12H22NO11S3, charge -1, mass 452.0; SMILES CS(=O)(=O)CCCCC(=NOS(=O)(=O)[O-])S[C@@H]1O[C@H](CO)[C@@H](O)[C@H](O)[C@H]1O; InChIKey WJMGSLJQEIYHOF-URYVQPGZSA-M; synonyms 4-Methylsulfonylbutyl glucosinolate; Glucopyranose, 1-thio-, 1-(5-(methylsulfonyl)valerohydroximate) NO-(hydrogen sulfate), monopotassium salt, beta-D-; KEGG C08410
Glucolepidiin (cpd05325): formula C9H16NO9S2, charge -1, mass 346.0; SMILES CCC(=NOS(=O)(=O)[O-])S[C@@H]1O[C@H](CO)[C@@H](O)[C@H](O)[C@H]1O; InChIKey ZPFWVYNZDHOONR-GXHGQEQLSA-M; synonyms Ethyl glucosinolate; KEGG C08413
Glucolimnanthin (cpd05326): formula C15H20NO10S2, charge -1, mass 438.0; SMILES COc1cccc(CC(=NOS(=O)(=O)[O-])S[C@@H]2O[C@H](CO)[C@@H](O)[C@H](O)[C@H]2O)c1; InChIKey RYDIUEJGEAUJAI-LFHLZQBKSA-M; KEGG C08414
Gluconapoleiferin (cpd05328): formula C12H20NO10S2, charge -1, mass 402.0; SMILES C=CC[C@H](O)CC(=NOS(=O)(=O)[O-])S[C@@H]1O[C@H](CO)[C@@H](O)[C@H](O)[C@H]1O; InChIKey ZEGLQSKFSKZGRO-RELRXRRDSA-M; synonyms 2-Hydroxy-4-pentenyl glucosinolate; KEGG C08416
Gluconasturtiin (cpd05329): formula C15H20NO9S2, charge -1, mass 422.0; SMILES O=S(=O)([O-])ON=C(CCc1ccccc1)S[C@@H]1O[C@H](CO)[C@@H](O)[C@H](O)[C@H]1O; InChIKey CKIJIGYDFNXSET-LFHLZQBKSA-M; synonyms 2-Phenylethyl glucosinolate; KEGG C08417
Glucoputranjivin (cpd05330): formula C10H18NO9S2, charge -1, mass 360.0; SMILES CC(C)C(=NOS(=O)(=O)[O-])S[C@@H]1O[C@H](CO)[C@@H](O)[C@H](O)[C@H]1O; InChIKey WGIQZGDVCQDPTG-GBMPTNJUSA-M; synonyms 1-Methylethyl glucosinolate; KEGG C08418
Glucoraphenin (cpd05332): formula C12H20NO10S3, charge -1, mass 434.0; SMILES CS(=O)/C=C/CCC(=NOS(=O)(=O)[O-])S[C@@H]1O[C@H](CO)[C@@H](O)[C@H](O)[C@H]1O; InChIKey ZFLXCZJBYSPSKU-HFUPMICZSA-M; synonyms 4-Methylsufinyl-3-butenyl glucosinolate; KEGG C08420